(31R)-8-ethyl-12-methylbacteriochlorophyllide e (cpd35749) in ModelSEED biochemistry

formula C34H33MgN4O5, charge -1, mass 600.956; SMILES CCC1=C(C=O)C2=Cc3c([C@@H](C)O)c(C)c4[n]3[Mg]35<-[N]2=C1C=c1c(C)c2c([n]13)=C(CC2=O)C1=[N]->5C(=C4C)[C@@H](C)[C@@H]1CCC(=O)[O-]

MetaCyc CPD-18880

Formed in:
- (31R)-8-ethyl-71,71-dihydroxy-12-methylbacteriochlorophyllide c <=> H2O + (31R)-8-ethyl-12-methylbacteriochlorophyllide e (rxn45800)
- H2O + 2 S-Adenosyl-L-methionine + (31R)-8-ethyl-12-methylbacteriochlorophyllide c <=> 2 L-Methionine + 2 H+ + 2 5'-Deoxyadenosine + (31R)-8-ethyl-12-methylbacteriochlorophyllide e (rxn46569)
Consumed in:
- H+ + Farnesyldiphosphate + (31R)-8-ethyl-12-methylbacteriochlorophyllide e <=> PPi + (31R)-8-ethyl-12-methylbacteriochlorophyll e (rxn44171)